C1a-C1x:*-O2x:C2c-C2y; O1a-O2x:*-C1x:C1c-C1y
KEGG reaction class RC03535 (atom-type changes at the reaction centre, the different atoms and the matched atoms)

Substrate-product pairs
  Aureothin / (7R)-7-Hydroxyluteothin

Reactions
  (7R)-7-Hydroxyluteothin + 2 Reduced ferredoxin + Oxygen + 2 H+ <=> Aureothin + 2 Oxidized ferredoxin + 2 H2O (R12326)
